# Phlegmacin
KEGG compound C22985
Also called: 1,2',5',6,9,10'-Hexahydroxy-3,7'-dimethoxy-2',6-dimethyl-2',3',6,7-tetrahydro-[2,9'-bianthracene]-4'(1'H),8(5H)-dione

Reactions
2 (R)-Torosachrysone + Hydrogen peroxide <=> Phlegmacin + 2 H2O (R13491, EC 1.11.2.7)
